A KEGG reference pathway (all organisms) (part 4 of 4)

Reaction sequence 48
1. Siroheme => 12,18-Didecarboxysiroheme. Reaction R12000: Siroheme <=> 12,18-Didecarboxysiroheme + 2 CO2 [EC 4.1.1.111]. Catalysed by siroheme decarboxylase (ahbAB, K22225).
2. Reaction R12001: 12,18-Didecarboxysiroheme <=> Fe-coproporphyrin III. Catalysed by Fe-coproporphyrin III synthase (ahbC, K22226).
3. Fe-coproporphyrin III => Heme. Reaction R12002: Fe-coproporphyrin III + 2 S-Adenosyl-L-methionine <=> Heme + 2 CO2 + 2 5'-Deoxyadenosine + 2 L-Methionine [EC 1.3.98.6]. Catalysed by AdoMet-dependent heme synthase (ahbD, K22227). Alternatively: Reaction R11522 (hemQ, chdC), as in step 9 of reaction sequence 11.

Reaction sequence 49
1. Octanoyl-[acp] => [Glycine cleavage system H]-N6-octanoyl-L-lysine. Reaction R12428 (lipB, lipM, LIPT2), as in step 3 of reaction sequence 47.
2. [Glycine cleavage system H]-N6-octanoyl-L-lysine => Dihydrolipoylprotein. Reaction R12424 (lipA), as in step 4 of reaction sequence 47.
3. Dihydrolipoylprotein => Enzyme N6-(dihydrolipoyl)lysine. Reaction R12432: Dihydrolipoylprotein + Lipoyl-carrier protein E2 <=> Glycine cleavage system H + Enzyme N6-(dihydrolipoyl)lysine [EC 2.3.1.204]. Catalysed by lipoyltransferase 1 (LIPT1, K10105); lipoyl-[GcvH]:protein N-lipoyltransferase (lipL, K16869).

Reaction sequence 50
1. L-Glutamate => gamma-L-Glutamyl-L-cysteine. Reaction R00894: ATP + L-Glutamate + L-Cysteine <=> ADP + Orthophosphate + gamma-L-Glutamyl-L-cysteine [EC 6.3.2.2]. Catalysed by glutamate---cysteine ligase (gshA, egtA, K01919); glutamate---cysteine ligase catalytic subunit (GCLC, K11204); glutamate---cysteine ligase regulatory subunit (GCLM, K11205).
2. gamma-L-Glutamyl-L-cysteine => Glutathione. Reaction R00497: ATP + gamma-L-Glutamyl-L-cysteine + Glycine <=> ADP + Orthophosphate + Glutathione [EC 6.3.2.3]. Catalysed by glutathione synthase (gshB, K01920); glutathione synthase (GSS, K21456).

Reaction sequence 51
1. Octanoyl-CoA => [Lipoyl-carrier protein E2]-N6-octanoyl-L-lysine. Reaction R12431: Octanoyl-CoA + Lipoyl-carrier protein E2 <=> [Lipoyl-carrier protein E2]-N6-octanoyl-L-lysine + CoA [EC 2.3.1.-]. Catalysed by octanoyl-CoA:protein transferase (LIP3, AIM22, K23750).
2. [Lipoyl-carrier protein E2]-N6-octanoyl-L-lysine => Enzyme N6-(dihydrolipoyl)lysine. Reaction R12423 (lipA), as in step 2 of reaction sequence 47.

Reaction sequence 52
1. Homogentisate + all-trans-Nonaprenyl diphosphate => 2-Methyl-6-solanyl-1,4-benzoquinol. Reaction R08782: Homogentisate + all-trans-Nonaprenyl diphosphate <=> 2-Methyl-6-solanyl-1,4-benzoquinol + Diphosphate + CO2 [EC 2.5.1.117]. Catalysed by homogentisate solanesyltransferase (HST, K12501).
2. 2-Methyl-6-solanyl-1,4-benzoquinol => Plastoquinol-9. Reaction R10709: S-Adenosyl-L-methionine + 2-Methyl-6-solanyl-1,4-benzoquinol <=> S-Adenosyl-L-homocysteine + Plastoquinol-9 [EC 2.1.1.295]. Catalysed by MPBQ/MSBQ methyltransferase (VTE3, APG1, K12502); MPBQ/MSBQ methyltransferase (K18534).

Reaction sequence 53
1. D-Ribose 5-phosphate + D-Glyceraldehyde 3-phosphate + L-Glutamine => Pyridoxal phosphate. Reaction R10089: D-Ribose 5-phosphate + D-Glyceraldehyde 3-phosphate + L-Glutamine <=> Pyridoxal phosphate + L-Glutamate + 3 H2O + Orthophosphate [EC 4.3.3.6]. Catalysed by pyridoxal 5'-phosphate synthase pdxS subunit (pdxS, pdx1, K06215); pyridoxal 5'-phosphate synthase pdxT subunit (pdxT, pdx2, K08681).

Reaction sequence 54
1. 2-Oxoglutarate + Acetyl-CoA => (R)-2-Hydroxybutane-1,2,4-tricarboxylate. Reaction R00271: Acetyl-CoA + H2O + 2-Oxoglutarate <=> (R)-2-Hydroxybutane-1,2,4-tricarboxylate + CoA [EC 2.3.3.14]. Catalysed by methanogen homocitrate synthase (aksA, K10977).
2. (R)-2-Hydroxybutane-1,2,4-tricarboxylate => (Z)-But-1-ene-1,2,4-tricarboxylate. Reaction R03444: (R)-2-Hydroxybutane-1,2,4-tricarboxylate <=> (Z)-But-1-ene-1,2,4-tricarboxylate + H2O [EC 4.2.1.114, 4.2.1.-]. Catalysed by methanogen homoaconitase large subunit (aksD, K16792); methanogen homoaconitase small subunit (aksE, K16793).
3. (Z)-But-1-ene-1,2,4-tricarboxylate => Homoisocitrate. Reaction R04371: Homoisocitrate <=> (Z)-But-1-ene-1,2,4-tricarboxylate + H2O [EC 4.2.1.114, 4.2.1.36]. Catalysed by methanogen homoaconitase large subunit (aksD, K16792); methanogen homoaconitase small subunit (aksE, K16793).
  Alternative to steps 2-3: Reaction R09720: (R)-2-Hydroxybutane-1,2,4-tricarboxylate <=> Homoisocitrate [EC 4.2.1.114]. Catalysed by methanogen homoaconitase large subunit (aksD, K16792); methanogen homoaconitase small subunit (aksE, K16793).
4. Homoisocitrate => 2-Oxoadipate. Reaction R01934: Homoisocitrate + NAD+ <=> 2-Oxoadipate + CO2 + NADH + H+ [EC 1.1.1.286, 1.1.1.87]. Catalysed by methanogen homoisocitrate dehydrogenase (aksF, K10978).
5. 2-Oxoadipate + Acetyl-CoA => (R)-(Homo)2-citrate. Reaction R08331: 2-Oxoadipate + Acetyl-CoA + H2O <=> (R)-(Homo)2-citrate + CoA [EC 2.3.3.-]. Catalysed by methanogen homocitrate synthase (aksA, K10977).
6. (R)-(Homo)2-citrate => cis-(Homo)2-aconitate. Reaction R10392: (R)-(Homo)2-citrate <=> cis-(Homo)2-aconitate + H2O [EC 4.2.1.114]. Catalysed by methanogen homoaconitase large subunit (aksD, K16792); methanogen homoaconitase small subunit (aksE, K16793).
7. cis-(Homo)2-aconitate => (-)-threo-Iso(homo)2-citrate. Reaction R10393: cis-(Homo)2-aconitate + H2O <=> (-)-threo-Iso(homo)2-citrate [EC 4.2.1.114]. Catalysed by methanogen homoaconitase large subunit (aksD, K16792); methanogen homoaconitase small subunit (aksE, K16793).
  Alternative to steps 6-7: Reaction R10391: (R)-(Homo)2-citrate <=> (-)-threo-Iso(homo)2-citrate [EC 4.2.1.114]. Catalysed by methanogen homoaconitase large subunit (aksD, K16792); methanogen homoaconitase small subunit (aksE, K16793).
8. (-)-threo-Iso(homo)2-citrate => 2-Oxopimelate. Reaction R08214: (-)-threo-Iso(homo)2-citrate + NAD+ <=> 2-Oxopimelate + CO2 + NADH + H+ [EC 1.1.1.-]. Catalysed by methanogen homoisocitrate dehydrogenase (aksF, K10978).
9. 2-Oxopimelate + Acetyl-CoA => (R)-(Homo)3-citrate. Reaction R08332: 2-Oxopimelate + Acetyl-CoA + H2O <=> (R)-(Homo)3-citrate + CoA [EC 2.3.3.-]. Catalysed by methanogen homocitrate synthase (aksA, K10977).
10. (R)-(Homo)3-citrate => cis-(Homo)3-aconitate. Reaction R10395: (R)-(Homo)3-citrate <=> cis-(Homo)3-aconitate + H2O [EC 4.2.1.114]. Catalysed by methanogen homoaconitase large subunit (aksD, K16792); methanogen homoaconitase small subunit (aksE, K16793).
11. cis-(Homo)3-aconitate => (-)-threo-Iso(homo)3-citrate. Reaction R10396: cis-(Homo)3-aconitate + H2O <=> (-)-threo-Iso(homo)3-citrate [EC 4.2.1.114]. Catalysed by methanogen homoaconitase large subunit (aksD, K16792); methanogen homoaconitase small subunit (aksE, K16793).
  Alternative to steps 10-11: Reaction R10394: (R)-(Homo)3-citrate <=> (-)-threo-Iso(homo)3-citrate [EC 4.2.1.114]. Catalysed by methanogen homoaconitase large subunit (aksD, K16792); methanogen homoaconitase small subunit (aksE, K16793).
12. (-)-threo-Iso(homo)3-citrate => 2-Oxosuberate. Reaction R08215: (-)-threo-Iso(homo)3-citrate + NAD+ <=> 2-Oxosuberate + CO2 + NADH + H+ [EC 1.1.1.-]. Catalysed by methanogen homoisocitrate dehydrogenase (aksF, K10978).

Reaction sequence 55
1. GTP => Formamidopyrimidine nucleoside triphosphate. Reaction R00428: GTP + H2O <=> Formamidopyrimidine nucleoside triphosphate [EC 3.5.4.16]. Catalysed by GTP cyclohydrolase IA (GCH1, folE, K01495); GTP cyclohydrolase IB (folE2, K09007); GTP cyclohydrolase I (K22391).
2. Formamidopyrimidine nucleoside triphosphate => 2,5-Diaminopyrimidine nucleoside triphosphate. Reaction R05046: Formamidopyrimidine nucleoside triphosphate + H2O <=> 2,5-Diaminopyrimidine nucleoside triphosphate + Formate [EC 3.5.4.16]. Catalysed by GTP cyclohydrolase IA (GCH1, folE, K01495); GTP cyclohydrolase IB (folE2, K09007); GTP cyclohydrolase I (K22391).
3. Reaction R05048: 2,5-Diaminopyrimidine nucleoside triphosphate <=> 2,5-Diamino-6-(5'-triphosphoryl-3',4'-trihydroxy-2'-oxopentyl)-amino-4-oxopyrimidine [EC 3.5.4.16]. Catalysed by GTP cyclohydrolase IA (GCH1, folE, K01495); GTP cyclohydrolase IB (folE2, K09007); GTP cyclohydrolase I (K22391).
4. 2,5-Diamino-6-(5'-triphosphoryl-3',4'-trihydroxy-2'-oxopentyl)-amino-4-oxopyrimidine => 7,8-Dihydroneopterin 3'-triphosphate. Reaction R04639: 7,8-Dihydroneopterin 3'-triphosphate + H2O <=> 2,5-Diamino-6-(5'-triphosphoryl-3',4'-trihydroxy-2'-oxopentyl)-amino-4-oxopyrimidine [EC 3.5.4.16]. Catalysed by GTP cyclohydrolase IA (GCH1, folE, K01495); GTP cyclohydrolase IB (folE2, K09007); GTP cyclohydrolase I (K22391).
5. 7,8-Dihydroneopterin 3'-triphosphate => Dihydroneopterin phosphate. Reaction R04638: 7,8-Dihydroneopterin 3'-triphosphate + H2O <=> Dihydroneopterin phosphate + Diphosphate [EC 3.6.1.67]. Catalysed by dihydroneopterin triphosphate diphosphatase (nudB, ntpA, K08310); dihydroneopterin triphosphate pyrophosphohydrolase (folQ, K19965).
6. Dihydroneopterin phosphate => 7,8-Dihydroneopterin. Reaction R04621, as in step 3 of reaction sequence 19.
  Alternative to steps 5-6: 7,8-Dihydroneopterin 3'-triphosphate => 7,8-Dihydroneopterin. Reaction R04620: 7,8-Dihydroneopterin 3'-triphosphate + 3 H2O <=> 7,8-Dihydroneopterin + 3 Orthophosphate [EC 3.1.3.1]. Catalysed by alkaline phosphatase (ALP, phoA, K01077); alkaline phosphatase D (phoD, K01113).
7. 7,8-Dihydroneopterin => 6-(Hydroxymethyl)-7,8-dihydropterin. Reaction R03504 (folB, FOL1, sulD), as in step 4 of reaction sequence 19.
8. 6-(Hydroxymethyl)-7,8-dihydropterin => 6-Hydroxymethyl-7,8-dihydropterin diphosphate. Reaction R03503 (folK, FOL1, sulD, folKP), as in step 5 of reaction sequence 19.
9. From the product of step 7: 6-(Hydroxymethyl)-7,8-dihydropterin => Dihydropteroate. Reaction R03066 (folP, FOL1, folKP), as in step 6 of reaction sequence 19.
10. From the product of step 8: 6-Hydroxymethyl-7,8-dihydropterin diphosphate => Dihydropteroate. Reaction R03067 (folP, FOL1, folKP), as in step 7 of reaction sequence 19.
11. Dihydropteroate => Dihydrofolate. Reaction R02237 (FPGS, folC, DHFS, folC2), as in step 8 of reaction sequence 19.
12. Dihydrofolate <=> Tetrahydrofolate. Reaction R00936 (DHFR, DHFR-TS), as in step 9 of reaction sequence 19. Alternatively: Reaction R00939 (DHFR, DHFR-TS), as in step 9 of reaction sequence 19.

Further reactions
  Chorismate => 4-Amino-4-deoxychorismate. Reaction R01716: Chorismate + L-Glutamine <=> 4-Amino-4-deoxychorismate + L-Glutamate [EC 2.6.1.85]. Catalysed by para-aminobenzoate synthetase component II (pabA, K01664); para-aminobenzoate synthetase component I (pabB, K01665); para-aminobenzoate synthetase / 4-amino-4-deoxychorismate lyase (pabBC, K03342); para-aminobenzoate synthetase (pabAB, K13950).
  4-Amino-4-deoxychorismate => 4-Aminobenzoate. Reaction R05553: 4-Amino-4-deoxychorismate <=> 4-Aminobenzoate + Pyruvate [EC 4.1.3.38]. Catalysed by 4-amino-4-deoxychorismate lyase (pabC, K02619); para-aminobenzoate synthetase / 4-amino-4-deoxychorismate lyase (pabBC, K03342); 4-amino-4-deoxychorismate lyase (ADCL, K18482).
  Phytyl diphosphate + Homogentisate => 2-Methyl-6-phytylquinol. Reaction R07500: Phytyl diphosphate + Homogentisate <=> 2-Methyl-6-phytylquinol + Diphosphate + CO2 [EC 2.5.1.115]. Catalysed by homogentisate phytyltransferase / homogentisate geranylgeranyltransferase (HPT, HGGT, K09833).
  2-Methyl-6-phytylquinol => 2,3-Dimethyl-5-phytylquinol. Reaction R07501: 2-Methyl-6-phytylquinol + S-Adenosyl-L-methionine <=> 2,3-Dimethyl-5-phytylquinol + S-Adenosyl-L-homocysteine [EC 2.1.1.295]. Catalysed by MPBQ/MSBQ methyltransferase (VTE3, APG1, K12502); MPBQ/MSBQ methyltransferase (K18534).
  Reaction R07502: 2,3-Dimethyl-5-phytylquinol <=> gamma-Tocopherol [EC 5.5.1.24]. Catalysed by tocopherol cyclase (VTE1, SXD1, K09834).
  gamma-Tocopherol => alpha-Tocopherol. Reaction R07236: S-Adenosyl-L-methionine + gamma-Tocopherol <=> S-Adenosyl-L-homocysteine + alpha-Tocopherol [EC 2.1.1.95]. Catalysed by tocopherol O-methyltransferase (K05928).
  Reaction R07503: 2-Methyl-6-phytylquinol <=> delta-Tocopherol [EC 5.5.1.24]. Catalysed by tocopherol cyclase (VTE1, SXD1, K09834).
  delta-Tocopherol => beta-Tocopherol. Reaction R07504: delta-Tocopherol + S-Adenosyl-L-methionine <=> beta-Tocopherol + S-Adenosyl-L-homocysteine [EC 2.1.1.95]. Catalysed by tocopherol O-methyltransferase (K05928).
  Phylloquinol => Vitamin K1 epoxide. Reaction R05144: Gla protein + Vitamin K1 epoxide + H2O <=> Gla protein precursor + Phylloquinol + CO2 + Oxygen [EC 4.1.1.90]. Catalysed by vitamin K-dependent gamma-carboxylase (GGCX, K10106).
  Vitamin K1 epoxide => Phylloquinone. Reaction R03511: Phylloquinone + Oxidized dithiothreitol + H2O <=> Vitamin K1 epoxide + Dithiothreitol [EC 1.17.4.4]. Catalysed by vitamin-K-epoxide reductase (warfarin-sensitive) (VKORC1, K05357).
  Phylloquinone => Phylloquinol. Reaction R03816: Phylloquinone + NADH + H+ <=> Phylloquinol + NAD+ [EC 1.6.5.2]. Catalysed by NAD(P)H dehydrogenase (quinone) (NQO1, K00355); NAD(P)H dehydrogenase (quinone) (wrbA, K03809); NAD(P)H dehydrogenase (quinone) (qorB, K19267).
  Heme => Heme O. Reaction R07411: Heme + H2O + trans,trans-Farnesyl diphosphate <=> Heme O + Diphosphate [EC 2.5.1.141]. Catalysed by heme o synthase (COX10, ctaB, K02257).
  Heme O => Heme A. Reaction R07412: Heme O + H2O + 2 Acceptor <=> Heme A + 2 Reduced acceptor [EC 1.17.99.9]. Catalysed by heme a synthase (COX15, ctaA, K02259).
  GTP => 7,8-Dihydroneopterin 3'-triphosphate. Reaction R00424: GTP + H2O <=> 7,8-Dihydroneopterin 3'-triphosphate + Formate [EC 3.5.4.16]. Catalysed by GTP cyclohydrolase IA (GCH1, folE, K01495); GTP cyclohydrolase IB (folE2, K09007); GTP cyclohydrolase I (K22391).
  7,8-Dihydroneopterin 3'-triphosphate => 6-Pyruvoyltetrahydropterin. Reaction R04286: 7,8-Dihydroneopterin 3'-triphosphate <=> 6-Pyruvoyltetrahydropterin + Triphosphate [EC 4.2.3.12]. Catalysed by 6-pyruvoyltetrahydropterin/6-carboxytetrahydropterin synthase (queD, ptpS, K01737); dihydroneopterin triphosphate aldolase (PTPS-III) / 6-pyruvoyltetrahydropterin synthase (PTPS, K22101).
  6-Pyruvoyltetrahydropterin => Tetrahydrobiopterin. Reaction R08208: Tetrahydrobiopterin + 2 NADP+ <=> 6-Pyruvoyltetrahydropterin + 2 NADPH + 2 H+ [EC 1.1.1.153]. Catalysed by sepiapterin reductase (SPR, K00072).
  6-Pyruvoyltetrahydropterin => L-threo-Tetrahydrobiopterin. Reaction R09990: L-threo-Tetrahydrobiopterin + 2 NADP+ <=> 6-Pyruvoyltetrahydropterin + 2 NADPH + 2 H+ [EC 1.1.1.325]. Catalysed by sepiapterin reductase (spr1, K17745).
  7,8-Dihydroneopterin 3'-triphosphate => 6-(Hydroxymethyl)-7,8-dihydropterin. Reaction R11719: 7,8-Dihydroneopterin 3'-triphosphate <=> 6-(Hydroxymethyl)-7,8-dihydropterin + Glycolaldehyde triphosphate [EC 4.1.2.60]. Catalysed by dihydroneopterin triphosphate aldolase (PTPS-III) / 6-pyruvoyltetrahydropterin synthase (PTPS, K22101).
  Links FAD and FADH2. Reaction R09520: FAD + NADPH + H+ <=> FADH2 + NADP+ [EC 1.5.1.30, 1.5.1.45]. Enzyme: 1.6.99.1 NADPH dehydrogenase.
  Links FADH2 and FAD. Reaction R09748: FADH2 + NAD+ <=> FAD + NADH + H+ [EC 1.5.1.36, 1.5.1.37, 1.5.1.45]. Enzyme: flavin reductase (NADH).
  4-Methyl-5-(2-phosphooxyethyl)thiazole + 4-Amino-5-hydroxymethyl-2-methylpyrimidine diphosphate => Thiamin monophosphate. Reaction R03223: 4-Amino-5-hydroxymethyl-2-methylpyrimidine diphosphate + 4-Methyl-5-(2-phosphooxyethyl)thiazole <=> Diphosphate + Thiamin monophosphate [EC 2.5.1.3]. Catalysed by thiamine-phosphate pyrophosphorylase (thiE, K00788); hydroxymethylpyrimidine kinase / phosphomethylpyrimidine kinase / thiamine-phosphate diphosphorylase (thiDE, K14153); thiamine-phosphate diphosphorylase / hydroxyethylthiazole kinase (THI6, K14154); hydroxymethylpyrimidine kinase / phosphomethylpyrimidine kinase / thiamine-phosphate diphosphorylase (thiDN, K21219); thiamine-phosphate diphosphorylase (thiN, K21220).
  Menaquinol => 2,3-Epoxymenaquinone. Reaction R09991: 2,3-Epoxymenaquinone + Gla protein + H2O <=> Menaquinol + Gla protein precursor + CO2 + Oxygen [EC 4.1.1.90]. Catalysed by vitamin K-dependent gamma-carboxylase (GGCX, K10106).
  2,3-Epoxymenaquinone => Menaquinone. Reaction R09992: 2,3-Epoxymenaquinone + Dithiothreitol <=> Menaquinone + Oxidized dithiothreitol + H2O [EC 1.17.4.4]. Catalysed by vitamin-K-epoxide reductase (warfarin-sensitive) (VKORC1, K05357).
  Menaquinone => Menaquinol. Reaction R02964: Menaquinone + H+ + NADH <=> Menaquinol + NAD+ [EC 1.6.5.2]. Catalysed by NAD(P)H dehydrogenase (quinone) (NQO1, K00355); NAD(P)H dehydrogenase (quinone) (wrbA, K03809); NAD(P)H dehydrogenase (quinone) (qorB, K19267).
  NAD+ => NADP+. Reaction R00104: ATP + NAD+ <=> ADP + NADP+ [EC 2.7.1.23]. Catalysed by NAD+ kinase (ppnK, NADK, K00858).
  Links L-Galactono-1,4-lactone and L-Galactonate. Reaction R07680: L-Galactono-1,4-lactone + H2O <=> L-Galactonate [EC 3.1.1.-].
  6-Hydroxymethyl-7,8-dihydropterin diphosphate => N-[(7,8-Dihydropterin-6-yl)methyl]-4-(beta-D-ribofuranosyl)aniline 5'-phosphate. Reaction R10339: 6-Hydroxymethyl-7,8-dihydropterin diphosphate + 4-(beta-D-Ribofuranosyl)aniline 5'-phosphate <=> N-[(7,8-Dihydropterin-6-yl)methyl]-4-(beta-D-ribofuranosyl)aniline 5'-phosphate + Diphosphate [EC 2.5.1.105]. Catalysed by 7,8-dihydropterin-6-yl-methyl-4-(beta-D-ribofuranosyl)aminobenzene 5'-phosphate synthase (K06897).
  Dihydrofolate <=> Folate. Reaction R02235: Dihydrofolate + NAD+ <=> Folate + NADH + H+ [EC 1.5.1.3]. Catalysed by dihydrofolate reductase (DHFR, folA, K00287); dihydrofolate reductase / thymidylate synthase (DHFR-TS, K13998).
  Folate => Tetrahydrofolate. Reaction R00937: Tetrahydrofolate + 2 NAD+ <=> Folate + 2 NADH + 2 H+ [EC 1.5.1.3]. Catalysed by dihydrofolate reductase (DHFR, folA, K00287); dihydrofolate reductase / thymidylate synthase (DHFR-TS, K13998).
  Tetrahydrofolate <=> THF-L-glutamate. Reaction R00942: ATP + Tetrahydrofolate + L-Glutamate <=> ADP + Orthophosphate + THF-L-glutamate [EC 6.3.2.17]. Catalysed by folylpolyglutamate synthase (FPGS, K01930); dihydrofolate synthase / folylpolyglutamate synthase (folC, K11754); dihydrofolate synthase / folylpolyglutamate synthase (folC2, K22099).
  Folate => Tetrahydrofolate. Reaction R00940: Tetrahydrofolate + 2 NADP+ <=> Folate + 2 NADPH + 2 H+ [EC 1.5.1.3]. Catalysed by dihydrofolate reductase (DHFR, folA, K00287); dihydrofolate reductase / thymidylate synthase (DHFR-TS, K13998).
  Dihydrofolate <=> Folate. Reaction R02236: Dihydrofolate + NADP+ <=> Folate + NADPH + H+ [EC 1.5.1.3]. Catalysed by dihydrofolate reductase (DHFR, folA, K00287); dihydrofolate reductase / thymidylate synthase (DHFR-TS, K13998).
  Reaction R01385: UDP-glucuronate <=> UDP-D-galacturonate [EC 5.1.3.6]. Catalysed by UDP-glucuronate 4-epimerase (GAE, cap1J, K08679).
  Links UDP-D-galacturonate and 1-Phospho-alpha-D-galacturonate. Reaction R02634: UDP-D-galacturonate + Diphosphate <=> 1-Phospho-alpha-D-galacturonate + UTP [EC 2.7.7.-].
  Links 1-Phospho-alpha-D-galacturonate and D-Galacturonate. Reaction R12661: 1-Phospho-alpha-D-galacturonate + H2O <=> D-Galacturonate + Orthophosphate [EC 3.1.3.-].
  D-Galacturonate => L-Galactonate. Reaction R07676: L-Galactonate + NADP+ <=> D-Galacturonate + NADPH + H+ [EC 1.1.1.365, 1.1.1.-]. Catalysed by D-galacturonate reductase (GALUR, K19642).
  Thiamine => 5-(2-Hydroxyethyl)-4-methylthiazole + 4-Amino-5-hydroxymethyl-2-methylpyrimidine. Reaction R02133: Thiamine + H2O <=> 4-Amino-5-hydroxymethyl-2-methylpyrimidine + 5-(2-Hydroxyethyl)-4-methylthiazole + H+ [EC 3.5.99.2]. Catalysed by hydroxymethylpyrimidine/phosphomethylpyrimidine kinase / thiaminase (THI20, K00877); thiaminase (transcriptional activator TenA) (tenA, K03707).
  4-Amino-5-hydroxymethyl-2-methylpyrimidine => 4-Amino-2-methyl-5-(phosphooxymethyl)pyrimidine. Reaction R03471: ATP + 4-Amino-5-hydroxymethyl-2-methylpyrimidine <=> ADP + 4-Amino-2-methyl-5-(phosphooxymethyl)pyrimidine [EC 2.7.1.49]. Catalysed by hydroxymethylpyrimidine/phosphomethylpyrimidine kinase / thiaminase (THI20, K00877); hydroxymethylpyrimidine/phosphomethylpyrimidine kinase (thiD, K00941); hydroxymethylpyrimidine kinase / phosphomethylpyrimidine kinase / thiamine-phosphate diphosphorylase (thiDE, K14153); hydroxymethylpyrimidine kinase / phosphomethylpyrimidine kinase / thiamine-phosphate diphosphorylase (thiDN, K21219).
  5-(2-Hydroxyethyl)-4-methylthiazole => 4-Methyl-5-(2-phosphooxyethyl)thiazole. Reaction R04448: ATP + 5-(2-Hydroxyethyl)-4-methylthiazole <=> ADP + 4-Methyl-5-(2-phosphooxyethyl)thiazole [EC 2.7.1.50]. Catalysed by hydroxyethylthiazole kinase (thiM, K00878); thiamine-phosphate diphosphorylase / hydroxyethylthiazole kinase (THI6, K14154).
  Reaction R08596: 1,4-Dihydroxy-6-naphthoate <=> Menaquinone.
  Links CoA and Octanoyl-CoA. Reaction R12430: Octanoyl-[acp] + CoA <=> Octanoyl-CoA + Acyl-carrier protein [EC 2.3.1.-].
  Enzyme N6-(dihydrolipoyl)lysine <=> Enzyme N6-(lipoyl)lysine. Reaction R07618: Enzyme N6-(dihydrolipoyl)lysine + NAD+ <=> Enzyme N6-(lipoyl)lysine + NADH + H+ [EC 1.8.1.4]. Catalysed by dihydrolipoyl dehydrogenase (DLD, lpd, K00382).
  beta-Carotene => Retinal. Reaction R00032: beta-Carotene + Oxygen <=> 2 Retinal [EC 1.13.11.63]. Catalysed by beta-carotene 15,15'-dioxygenase (BCMO1, BCDO1, K00515).
  Pyridoxal <=> Pyridoxal phosphate. Reaction R00173: Pyridoxal phosphate + H2O <=> Pyridoxal + Orthophosphate [EC 3.1.3.74]. Catalysed by pyridoxal phosphatase (PDXP, K07758); pyridoxal phosphate phosphatase PHOSPHO2 (PHOSPHO2, K13248).
  Pyridoxal <=> Pyridoxal phosphate. Reaction R00174: ATP + Pyridoxal <=> ADP + Pyridoxal phosphate [EC 2.7.1.35]. Catalysed by pyridoxine kinase (pdxK, pdxY, K00868).
  L-Methionine => S-Adenosyl-L-methionine. Reaction R00177: Orthophosphate + Diphosphate + S-Adenosyl-L-methionine <=> ATP + L-Methionine + H2O [EC 2.5.1.6]. Catalysed by S-adenosylmethionine synthetase (metK, MAT, K00789).
  Nicotinamide => Nicotinate. Reaction R01268: Nicotinamide + H2O <=> Nicotinate + Ammonia [EC 3.5.1.19]. Catalysed by nicotinamidase (PNC1, K01440); nicotinamidase/pyrazinamidase (pncA, K08281); nicotinamidase (NIC1, K28925); nicotinamidase (NIC2_3, K28926).
  Nicotinate => Nicotinate D-ribonucleotide. Reaction R01724: Nicotinate D-ribonucleotide + Diphosphate + ADP + Orthophosphate <=> Nicotinate + 5-Phospho-alpha-D-ribose 1-diphosphate + ATP + H2O + H+ [EC 6.3.4.21]. Catalysed by nicotinate phosphoribosyltransferase (pncB, NAPRT1, K00763).
  Cob(I)alamin => Cobamide coenzyme. Reaction R01492: ATP + Cob(I)alamin <=> Triphosphate + Cobamide coenzyme [EC 2.5.1.154, 2.5.1.17]. Catalysed by cob(I)alamin adenosyltransferase (MMAB, pduO, K00798); ethanolamine utilization cobalamin adenosyltransferase (eutT, K04032); cob(I)alamin adenosyltransferase (cobA, btuR, K19221).
  Biopterin => Tetrahydrobiopterin. Reaction R01812: Tetrahydrobiopterin + 2 NADP+ <=> Biopterin + 2 NADPH + 2 H+ [EC 1.5.1.33]. Catalysed by pteridine reductase (PTR1, K03793).
  Pyridoxine <=> Pyridoxine phosphate. Reaction R01909: ATP + Pyridoxine <=> ADP + Pyridoxine phosphate [EC 2.7.1.35]. Catalysed by pyridoxine kinase (pdxK, pdxY, K00868).
  Pyridoxine <=> Pyridoxine phosphate. Reaction R01911: Pyridoxine + Orthophosphate <=> Pyridoxine phosphate + H2O [EC 3.1.3.74]. Catalysed by pyridoxal phosphatase (PDXP, K07758); pyridoxal phosphate phosphatase PHOSPHO2 (PHOSPHO2, K13248).
  Retinol <=> Retinal. Reaction R02124: Retinol + NAD+ <=> Retinal + NADH + H+ [EC 1.1.1.1, 1.1.1.105]. Catalysed by 17beta-estradiol 17-dehydrogenase / all-trans-retinol dehydrogenase (NAD+) / 3alpha(17beta)-hydroxysteroid dehydrogenase (NAD+) (HSD17B6, K13369); all-trans-retinol dehydrogenase (NAD+) (SDR16C5, K15734).
  3-(4-Hydroxyphenyl)pyruvate => Homogentisate. Reaction R02521: 3-(4-Hydroxyphenyl)pyruvate + Oxygen <=> Homogentisate + CO2 [EC 1.13.11.27]. Catalysed by 4-hydroxyphenylpyruvate dioxygenase (HPD, hppD, K00457).
  7,8-Dihydromethanopterin => 5,6,7,8-Tetrahydromethanopterin. Reaction R03388: 5,6,7,8-Tetrahydromethanopterin + NADP+ <=> 7,8-Dihydromethanopterin + H+ + NADPH [EC 1.5.1.47]. Catalysed by dihydromethanopterin reductase (dmrA, K17364).
  5,6,7,8-Tetrahydromethanopterin => Tetrahydrosarcinapterin. Reaction R09594: ATP + 5,6,7,8-Tetrahydromethanopterin + L-Glutamate <=> ADP + Orthophosphate + Tetrahydrosarcinapterin [EC 6.3.2.33]. Catalysed by tetrahydromethanopterin:alpha-L-glutamate ligase (mptN, K15740).
  Links Reduced FMN and FMN. Reaction R05705: Reduced FMN + NAD+ <=> FMN + NADH + H+ [EC 1.5.1.36, 1.5.1.39, 1.5.1.41, 1.5.1.42, 1.5.1.-]. Enzyme: flavin reductase (NADH).
  Links Reduced FMN and FMN. Reaction R05706: Reduced FMN + NADP+ <=> FMN + NADPH + H+ [EC 1.5.1.38, 1.5.1.39, 1.5.1.-]. Enzyme: FMN reductase (NADPH).
  L-Cysteine => [Enzyme]-S-sulfanylcysteine. Reaction R07460: [Enzyme]-cysteine + L-Cysteine <=> [Enzyme]-S-sulfanylcysteine + L-Alanine [EC 2.8.1.7]. Catalysed by cysteine desulfurase (iscS, NFS1, K04487).
  Retinol <=> Retinal. Reaction R08379: Retinol + NADP+ <=> Retinal + NADPH + H+ [EC 1.1.1.300, 1.1.1.-]. Catalysed by short-chain dehydrogenase/reductase 3 (DHRS3, K11146); retinol dehydrogenase 11 (RDH11, K11152); retinol dehydrogenase 12 (RDH12, K11153); retinol dehydrogenase 13 (RDH13, K11161).
  Reduced FMN => Dimethylbenzimidazole. Reaction R09083: Reduced FMN + Oxygen <=> Dimethylbenzimidazole + D-Erythrose 4-phosphate + H2O [EC 1.13.11.79]. Catalysed by 5,6-dimethylbenzimidazole synthase (bluB, K04719).
  7,8-Dihydromethanopterin => 5,6,7,8-Tetrahydromethanopterin. Reaction R10802: 5,6,7,8-Tetrahydromethanopterin + Acceptor <=> 7,8-Dihydromethanopterin + Reduced acceptor [EC 1.5.99.15]. Catalysed by dihydromethanopterin reductase (acceptor) (dmrX, K18853).
  Octanoic acid => [Lipoyl-carrier protein E2]-N6-octanoyl-L-lysine. Reaction R12429: ATP + Octanoic acid + Lipoyl-carrier protein E2 <=> [Lipoyl-carrier protein E2]-N6-octanoyl-L-lysine + AMP + Diphosphate [EC 6.3.1.20]. Catalysed by lipoate---protein ligase (lplA, lplJ, K03800).
  Biopterin => 7,8-Dihydrobiopterin. Reaction R12644: 7,8-Dihydrobiopterin + NADP+ <=> Biopterin + NADPH + H+ [EC 1.5.1.33]. Catalysed by pteridine reductase (PTR1, K03793).
  7,8-Dihydrobiopterin => Tetrahydrobiopterin. Reaction R11765: Tetrahydrobiopterin + NADP+ <=> 7,8-Dihydrobiopterin + NADPH + H+ [EC 1.5.1.3, 1.5.1.33]. Catalysed by dihydrofolate reductase (DHFR, folA, K00287); pteridine reductase (PTR1, K03793).
  THF-polyglutamate <=> THF-polyglutamate. Reaction R04241: ATP + THF-polyglutamate(n) + L-Glutamate <=> ADP + Orthophosphate + THF-polyglutamate(n+1) [EC 6.3.2.17]. Catalysed by folylpolyglutamate synthase (FPGS, K01930); dihydrofolate synthase / folylpolyglutamate synthase (folC, K11754); dihydrofolate synthase / folylpolyglutamate synthase (folC2, K22099).
  THF-polyglutamate => Tetrahydrofolate. Reaction R04242: THF-polyglutamate + (n-1) H2O <=> Tetrahydrofolate + (n-1) L-Glutamate [EC 3.4.19.9]. Catalysed by gamma-glutamyl hydrolase (GGH, K01307).

Other orthologs on the map
  2-(all-trans-polyprenyl)phenol 6-hydroxylase (prephenate) accessory factor UbiT (ubiT, K24843)

Other compounds on the map
  S-Adenosyl-L-homocysteine (C00021)
  Pyruvate (C00022)
  Oxaloacetate (C00036)
  L-Serine (C00065)
  Malonyl-CoA (C00083)
  Glutathione disulfide (C00127)
  Citrate (C00158)
  3-Phospho-D-glycerate (C00197)
  Prephenate (C00254)
  Isocitrate (C00311)
  Geranyl diphosphate (C00341)
  Shikimate (C00493)
  alpha-D-Glucose 6-phosphate (C00668)
  Methanofuran (C00862)
  L-Cystathionine (C02291)
  3-Dehydroshikimate (C02637)
  Coenzyme B (C04628)
  Lycopene (C05432)
  Methanofuran (C21621)

Name of this pathway: Biosynthesis of cofactors
KEGG reference pathway map01240

Modules
  Tocopherol/tocotorienol biosynthesis, homogentisate + phytyl/geranylgeranyl-PP => tocopherol/tocotorienol (M00112)
  Riboflavin biosynthesis, plants and bacteria, GTP => riboflavin/FMN/FAD (M00125)
  Tetrahydrofolate biosynthesis, GTP => THF (M00126)
  Coenzyme M biosynthesis (M00358)
  Thiamine biosynthesis, prokaryotes, AIR (+ DXP/tyrosine) => TMP/TPP (M00127)
  Ubiquinone biosynthesis, eukaryotes, 4-hydroxybenzoate + polyprenyl-PP => ubiquinone (M00128)
  Ascorbate biosynthesis, animals, glucose-1P => ascorbate (M00129)
  Adenine ribonucleotide biosynthesis, IMP => ADP,ATP (M00049)
  De novo pyrimidine biosynthesis, glutamine (+ PRPP) => UMP (M00051)
  Pyrimidine ribonucleotide biosynthesis, UMP => UDP/UTP,CDP/CTP (M00052)
  C1-unit interconversion, prokaryotes (M00140)
  C1-unit interconversion, eukaryotes (M00141)
  Ascorbate biosynthesis, plants, fructose-6P => ascorbate (M00114)
  NAD biosynthesis, aspartate => quinolinate => NAD (M00115)
  Menaquinone biosynthesis, chorismate (+ polyprenyl-PP) => menaquinol (M00116)
  Ubiquinone biosynthesis, prokaryotes, chorismate (+ polyprenyl-PP) => ubiquinol (M00117)
  Glutathione biosynthesis, glutamate => glutathione (M00118)
  Pantothenate biosynthesis, valine/L-aspartate => pantothenate (M00119)
  Coenzyme A biosynthesis, pantothenate => CoA (M00120)
  F420 biosynthesis, archaea (M00378)
  Heme biosynthesis, plants and bacteria, glutamate => heme (M00121)
  Cobalamin biosynthesis, cobyrinate a,c-diamide => cobalamin (M00122)
  Biotin biosynthesis, pimeloyl-ACP/CoA => biotin (M00123)
  Pyridoxal phosphate biosynthesis, erythrose-4P => pyridoxal-P (M00124)
  2-Oxocarboxylic acid chain extension, 2-oxoglutarate => 2-oxoadipate => 2-oxopimelate => 2-oxosuberate (M00608)
  Pimeloyl-ACP biosynthesis, BioC-BioH pathway, malonyl-ACP => pimeloyl-ACP (M00572)
  Biotin biosynthesis, BioI pathway, long-chain-acyl-ACP => pimeloyl-ACP => biotin (M00573)
  Biotin biosynthesis, BioW pathway, pimelate => pimeloyl-CoA => biotin (M00577)
  Heme biosynthesis, animals and fungi, glycine => heme (M00868)
  Tetrahydrobiopterin biosynthesis, GTP => BH4 (M00842)
  L-threo-Tetrahydrobiopterin biosynthesis, GTP => L-threo-BH4 (M00843)
  Siroheme biosynthesis, glutamyl-tRNA => siroheme (M00846)
  Heme biosynthesis, archaea, siroheme => heme (M00847)
  Tetrahydrofolate biosynthesis, mediated by ribA and trpF, GTP => THF (M00840)
  Coenzyme F430 biosynthesis, sirohydrochlorin => coenzyme F430 (M00836)
  Tetrahydrofolate biosynthesis, mediated by PTPS, GTP => THF (M00841)
  Lipoic acid biosynthesis, plants and bacteria, octanoyl-ACP => dihydrolipoyl-E2/H (M00881)
  Lipoic acid biosynthesis, eukaryotes, octanoyl-ACP => dihydrolipoyl-H (M00882)
  Lipoic acid biosynthesis, animals and bacteria, octanoyl-ACP => dihydrolipoyl-H => dihydrolipoyl-E2 (M00883)
  Lipoic acid biosynthesis, octanoyl-CoA => dihydrolipoyl-E2 (M00884)
  Molybdenum cofactor biosynthesis, GTP => molybdenum cofactor (M00880)
  Menaquinone biosynthesis, modified futalosine pathway (M00931)
  Heme biosynthesis, bacteria, glutamyl-tRNA => coproporphyrin III => heme (M00926)
  Phylloquinone biosynthesis, chorismate (+ phytyl-PP) => phylloquinol (M00932)
  Plastoquinone biosynthesis, homogentisate + solanesyl-PP => plastoquinol (M00933)
  Riboflavin biosynthesis, fungi, GTP => riboflavin/FMN/FAD (M00911)
  Pantothenate biosynthesis, 2-oxoisovalerate/spermine => pantothenate (M00913)
  Coenzyme A biosynthesis, archaea, 2-oxoisovalerate => 4-phosphopantoate => CoA (M00914)
  Cobalamin biosynthesis, aerobic, uroporphyrinogen III => precorrin 2 => cobyrinate a,c-diamide (M00925)
  NAD biosynthesis, tryptophan => quinolinate => NAD (M00912)
  Pyridoxal phosphate biosynthesis, R5P + glyceraldehyde-3P + glutamine => pyridoxal-P (M00916)
  Biotin biosynthesis, BioU pathway, pimeloyl-ACP/CoA => biotin (M00950)
  Methanofuran biosynthesis (M00935)
  Thiamine biosynthesis, archaea, AIR (+ NAD+) => TMP/TPP (M00896)
  Thiamine biosynthesis, plants, AIR (+ NAD+) => TMP/thiamine/TPP (M00897)
  Thiamine biosynthesis, pyridoxal-5P => TMP/thiamine/TPP (M00898)
  Menaquinone biosynthesis, futalosine pathway (M00930)
  Cobalamin biosynthesis, anaerobic, uroporphyrinogen III => sirohydrochlorin => cobyrinate a,c-diamide (M00924)
  Thiamine biosynthesis, prokaryotes, AIR (+ DXP/glycine) => TMP/TPP (M00895)
  Ubiquinone biosynthesis, O2-independent, prokaryotes, chorismate (+ polyprenyl-PP) => ubiquinol (M00989)
